Automatic matches of the figure's words to Homo sapiens gene names (unchecked): FURIN, TAB1, EDA, TAB2, UBC, TRAF6, CYLD, EDA2R

Caption: Interaction of proteins involved in signal transduction via the TNFα-related signal transduction pathway (based on http://string-db.org, simplified). EDA, two isoforms of ectodysplasin A; EDA-A1 isoform, binds to EDA-A1 receptor (EDAR); EDA-A2 isoform, binds to EDA-A2 receptor (XEDAR); EDARADD adapter protein, interacts with EDAR; CYLD, deubiqitinates TRAF6; FURIN, endopeptidase recognizing the RX(K/R)R sequence in EDA precursor; IκB, inhibitor NFκB; IRAK, indirect NFκB activator; NEMO, regulatory subunit of the IKK complex; TAK1, TGF-beta activated kinase 1; TAB1, activated kinase 1 binding protein; TAB2, activated kinase 2 binding protein; TRAF6, ubiquitin ligase; CYLD, deubiqitinates TRAF6; UBC, ubiquitin C
Paper: Molecular basis of hypohidrotic ectodermal dysplasia: an update. Wieslaw H. Trzeciak, et al. J Appl Genet. 2016;57:51-61. PMC4731439, Fig. 2
Pathway figure: Interaction of proteins involved in signal transduction via the TNFAlpha-related signal transduction pathway (based on http://string-db.org, simplified)
